Pathway figure: Cardiotoxicity of the BCR-ABL1 tyrosine kinase inhibitors: emphasis on ponatinib
Paper: Cardiotoxicity of the BCR-ABL1 tyrosine kinase inhibitors: emphasis on ponatinib. Anand Prakash Singh, et al. Int J Cardiol. ;316:214-221. PMC8095092, F2
Text mining of the figure suggests these Homo sapiens genes: BCR, BCL2, GRB2, GAB2, BAX, BAD
Text mining of the figure suggests these Mus musculus genes: ras, Bcr, Bcl2, Grb2, Gab2, Bax, Bad

Caption: Signaling pathway inhibition by ponatinib in chronic myeloid leukemia and cardiomyocytes. (A) Ponatinib inhibits all BCR–ABL-dependent phosphorylation and signaling events, leading to the reversal of pro-survival effects and activation of apoptosis in leukemic cells. (B) In cardiomyocytes, ponatinib rapidly inhibits prosurvival signaling pathways leading to cardiomyocytes apoptosis and cardiac dysfunction. BAX, BCL2 associated X protein; BAD, BCL2-antagonist of cell death; ERK, extracellular signal-regulated kinase; FOXO3A, forkhead box O3A; GAB2, GRB2-associated binding protein 1; GRB2, growth factor receptor-bound protein 2; MEK, mitogen-activated ERK kinase; PIP3, phosphatidylinositol trisphosphate; PI3K, phosphatidylinositol 3-kinase; SOS, son of sevenless; STAT5, signal transducer and activator of transcription 5.
